# Iminoglycinuria (SMP0000193, PW000219)

Organism: Homo sapiens
Category: Metabolite Pathway / Disease

## Description
Iminoglycinuria, also called familial iminoglycinuria, is an autosomal recessive disorder of renal reabsorption caused primarily by a defective SLC36A2 gene. SLC36A2 codes for a proton-coupled amino acid transporter which facilitates the reuptake of glycine, proline, and hydroxyproline. This disorder is characterized by a large accumulation of glycine, proline, and hydroxyproline in the urine. Symptoms of the disorder include urolithiasis and mental retardation.

## Proteins
Sodium/potassium-transporting ATPase subunit alpha-3 (ATP1A3, P13637); Solute carrier family 22 member 2 (SLC22A2, O15244); ATPase, (Na+)/K+ transporting, beta 4 polypeptide (B7ZKV8); Chloride channel protein ClC-Ka (CLCNKA, P51800); Sodium/potassium-transporting ATPase subunit gamma (FXYD2, P54710); Large neutral amino acids transporter small subunit 2 (SLC7A8, Q9UHI5); Sodium/potassium-transporting ATPase subunit beta-3 (ATP1B3, P54709); Solute carrier family 12 member 6 (SLC12A6, Q9UHW9); Sodium- and chloride-dependent transporter XTRP3 (SLC6A20, Q9NP91); Solute carrier family 22 member 6 (SLC22A6, Q4U2R8); 4F2 cell-surface antigen heavy chain (SLC3A2, P08195); Y+L amino acid transporter 1 (SLC7A7, Q9UM01); Y+L amino acid transporter 2 (SLC7A6, Q92536); Sodium/potassium-transporting ATPase subunit beta-1 (ATP1B1, P05026); Amiloride-sensitive sodium channel subunit delta (SCNN1D, P51172); Solute carrier family 12 member 3 (SLC12A3, P55017); Amiloride-sensitive sodium channel subunit beta (SCNN1B, P51168); Sodium/potassium-transporting ATPase subunit beta-2 (ATP1B2, P14415); Excitatory amino acid transporter 3 (SLC1A1, P43005); Sodium/potassium-transporting ATPase subunit alpha-4 (ATP1A4, Q13733); Urea transporter 2 (SLC14A2, Q15849); Sodium/potassium-transporting ATPase subunit alpha-1 (ATP1A1, P05023); Sodium-coupled neutral amino acid transporter 4 (SLC38A4, Q969I6); Amiloride-sensitive sodium channel subunit alpha (SCNN1A, P37088); B(0,+)-type amino acid transporter 1 (SLC7A9, P82251); Neutral and basic amino acid transport protein rBAT (SLC3A1, Q07837); Large neutral amino acids transporter small subunit 1 (SLC7A5, Q01650); Mineralocorticoid receptor (NR3C2, P08235); Amiloride-sensitive sodium channel subunit gamma (SCNN1G, P51170); Sodium/potassium-transporting ATPase subunit alpha-2 (ATP1A2, P50993); Solute carrier family 12 member 1 (SLC12A1, Q13621)

## Metabolites
Aldosterone; Chloride ion; Hydrogen carbonate; Imino acids; L-Amino acid; L-Cysteine; Large Neutral Amino Acids; Organic Anion; Organic Cation; Potassium; Sodium; Urea

## Reactions
1. Transport: L-Cysteine [Extracellular Space] => L-Cysteine [Cytosol]; transporter: Neutral and basic amino acid transport protein rBAT/B(0,+)-type amino acid transporter 1 (SLC3A1, SLC7A9)
2. Transport: Organic Anion [Cytosol] => Organic Anion [Extracellular Space]; transporter: Solute carrier family 22 member 6 (SLC22A6)
3. Transport: Chloride ion [Cytosol] + Potassium [Cytosol] => Chloride ion [Extracellular Space] + Potassium [Extracellular Space]; transporter: Solute carrier family 12 member 6 (SLC12A6)
4. Transport: Sodium [Extracellular Space] + 2 Chloride ion [Extracellular Space] + Potassium [Extracellular Space] => 2 Chloride ion [Cytosol] + Potassium [Cytosol] + Sodium [Cytosol]; transporter: Solute carrier family 12 member 1 (SLC12A1)
5. Transport: Sodium [Extracellular Space] + Chloride ion [Extracellular Space] => Chloride ion [Cytosol] + Sodium [Cytosol]; transporter: Solute carrier family 12 member 3 (SLC12A3)
6. Transport: Chloride ion [Cytosol] => Chloride ion [Extracellular Space]; transporter: Chloride channel protein ClC-Ka (CLCNKA)
7. Transport: Imino acids [Extracellular Space] + Sodium [Extracellular Space] + Chloride ion [Extracellular Space] => Imino acids [Cytosol] + Chloride ion [Cytosol] + Sodium [Cytosol]; transporter: Sodium- and chloride-dependent transporter XTRP3 (SLC6A20)
8. Transport: 3 Sodium [Cytosol] + 2 Potassium [Extracellular Space] => 3 Sodium [Extracellular Space] + 2 Potassium [Cytosol]; transporter: Sodium/potassium ATPase (ATP1B2, ATP1A1, ATP1B1, FXYD2, ATP1A4, ATP1A2, ATP1B3, ATP1A3)
9. Transport: Organic Cation [Cytosol] => Organic Cation [Extracellular Space]; transporter: Solute carrier family 22 member 2 (SLC22A2)
10. Transport: Sodium [Extracellular Space] => Sodium [Cytosol]; transporter: Epithelial Sodium Channel (SCNN1G, SCNN1D, SCNN1B, SCNN1A)
11. Transport: Large Neutral Amino Acids [Cytosol] => Large Neutral Amino Acids [Extracellular Space]; transporter: SLC3A2/4F2hc Large neutral amino acids transporter small subunit 1 (SLC7A5, SLC3A2), SLC3A2/4F2hc Large neutral amino acids transporter small subunit 2 (SLC7A8, SLC3A2)
12. Transport: Sodium [Extracellular Space] + L-Amino acid [Extracellular Space] => L-Amino acid [Cytosol] + Sodium [Cytosol]; transporter: Excitatory amino acid transporter 3 (SLC1A1)
13. Transport: L-Amino acid [Cytosol] + Sodium [Cytosol] => Sodium [Extracellular Space] + L-Amino acid [Extracellular Space]; transporter: Sodium-coupled neutral amino acid transporter 4 (SLC38A4)
14. Transport: L-Amino acid [Cytosol] + Sodium [Cytosol] => Sodium [Extracellular Space] + L-Amino acid [Extracellular Space]; transporter: SLC3A2/4F2hc Y+L amino acid transporter 2 (SLC3A2, SLC7A6), SLC3A2/4F2hc Y+L amino acid transporter 1 (SLC7A7, SLC3A2)
15. Transport: Hydrogen carbonate [Extracellular Space] => Hydrogen carbonate [Cytosol]
16. Transport: Hydrogen carbonate [Cytosol] => Hydrogen carbonate [Extracellular Space]
17. Transport: Urea [Cytosol] => Urea [Extracellular Space]; transporter: Urea transporter 2 (SLC14A2)
18. Transport: Urea [Extracellular Space] => Urea [Cytosol]; transporter: Urea transporter 2 (SLC14A2)

## Linked pathways
Transcription/Translation (SMP0000019) via Epithelial Sodium Channel, Sodium/potassium ATPase, Active Mineralocorticoid receptor (Homo sapiens)_Aldosterone

## References
PMID 7314117, PMID 5713621, PMID 25318757, PMID 11473623, PMID 24855283, PMID 8812482, PMID 12112667, PMID 8528245, PMID 2430951, PMID 7536695, PMID 14702039, PMID 12953268, PMID 12539047, PMID 15174025, PMID 22842232